Arginase I
Class: enzyme
Family: Arginase
Genes: human ARG1; mouse Arg1; rat Arg1

Ligands:
- 2(S)-amino-6-boronohexanoic acid (inhibitor, inhibition; pKd 8.3; human)
- A1P (inhibitor, inhibition; pKi 5.4; human; PMID 20441173)
- A1P (inhibitor, inhibition; pKd 5.7; human; PMID 20441173)
- compound 9 [PMID: 23472952] (inhibitor, inhibition; pIC50 6.7; human; PMID 23472952)